Reaction: cyanidin (MNXM1372542) + 3 H(+) (MNXM1) + 2 NADPH (MNXM738702) = 2 NADP(+) (MNXM5) + (-)-catechin (MNXM734432)
Mass and charge balanced.
Compounds:
- cyanidin (MNXM1372542; chebi:71682), C15H9O6, charge -1, SMILES [O-]C1=CC(O)=CC2=[O+]C(C3=CC(O)=C(O)C=C3)=C([O-])C=C12
- H(+) (MNXM1; mnx:PROTON), H, charge 1, SMILES [H+]
- NADPH (MNXM738702; chebi:57783), C21H26N7O17P3, charge -4, SMILES NC(=O)C1=CN([C@@H]2O[C@H](COP(=O)([O-])OP(=O)([O-])OC[C@H]3O[C@@H](N4C=NC5=C4N=CN=C5N)[C@H](OP(=O)([O-])[O-])[C@@H]3O)[C@@H](O)[C@H]2O)C=CC1
- NADP(+) (MNXM5; chebi:58349), C21H25N7O17P3, charge -3, SMILES NC(=O)C1=CC=C[N+]([C@@H]2O[C@H](COP(=O)([O-])OP(=O)([O-])OC[C@H]3O[C@@H](N4C=NC5=C4N=CN=C5N)[C@H](OP(=O)([O-])[O-])[C@@H]3O)[C@@H](O)[C@H]2O)=C1
- (-)-catechin (MNXM734432; chebi:33992), C15H14O6, charge 0, SMILES OC1=CC2=C(C[C@@H](O)[C@H](C3=CC(O)=C(O)C=C3)O2)C(O)=C1

The same reaction in each source database:
- MetaCyc: (-)-catechin + 2 NADP+ <= cyanidin + 2 NADPH + 3 H+

Names: anthocyanidin reductase [(2S)-flavan-3-ol-forming]
EC numbers: 1.3.1.112 (anthocyanidin reductase [(2S)-flavan-3-ol-forming])
Source identifiers: MetaCyc RXN-17719
MetaNetX MNXR197653
